Reaction: H2O + Diphospho-myo-inositol pentakisphosphate <-> Phosphate + myo-Inositol hexakisphosphate (SABIO-RK)
MetaNetX Reaction: MNXR151197
MetaCyc Reaction: RXN-10977

Homo sapiens: diphosphoinositol-polyphosphate diphosphatase (EC 3.6.1.52), NUDT4 (Q9NZJ9). Source: Discovery of molecular and catalytic diversity among human diphosphoinositol-polyphosphate phosphohydrolases. An expanding Nudt family (PMID 10777568).
  Diphospho-myo-inositol pentakisphosphate + H2O => myo-Inositol hexakisphosphate + Phosphate; tissue heart; recombinant; pH 7.2, 37 °C; kcat 0.15 ± 0.01 s^-1, Km(Diphospho-myo-inositol pentakisphosphate) 4.2e-09 ± 4e-10 M, kcat/Km(Diphospho-myo-inositol pentakisphosphate) 3.6e+07 M^-1 s^-1
  H2O + Diphospho-myo-inositol pentakisphosphate => Phosphate + myo-Inositol hexakisphosphate; tissue heart; recombinant; pH 7.2, 37 °C; Km(Diphospho-myo-inositol pentakisphosphate) 4.8e-09 ± 1.4e-09 M, kcat 0.03 ± 0.01 s^-1, kcat/Km(Diphospho-myo-inositol pentakisphosphate) 6e+06 M^-1 s^-1